Metabolic pathway of vicagrel and clopidogrel in humans
Enhanced responsiveness of platelets to vicagrel in IL‐10‐deficient mice through STAT3‐dependent up‐regulation of the hydrolase arylacetamide deacetylase in the intestine. Yu‐Meng Jia, et al. Br J Pharmacol. 2019 Jun;176(11):1717-1727. PMC6514289, F1

The metabolic pathway of vicagrel and clopidogrel in humans. AADAC: arylacetamide deacetylase; CES2: carboxylesterase 2; CYP: cytochrome P450; H4: active metabolite common for clopidogrel and vicagrel

Possible Homo sapiens genes, matched automatically to the figure's text: CYP2C9, CYP2B6, CYP2C19, CYP1A2, AADAC, CES2
